Paraquat
Rattus, Comparative Toxicogenomics Database, MeSH D010269

Interactions in context:
- MT1A protein results in decreased susceptibility to Paraquat (PMID 15288509)
